Doxorubicin (part 14 of 15)
Rattus norvegicus, Comparative Toxicogenomics Database, MeSH D004317

- Nicorandil inhibits the reaction [Doxorubicin results in increased positive regulation of fibroblast proliferation], in Kidney, Fibroblasts (PMID 31376360)
- Doxorubicin results in decreased positive regulation of flagellated sperm motility, in Semen (PMID 28818578)
- celastrol inhibits the reaction [Doxorubicin results in increased positive regulation of heart rate], in Heart (PMID 30588110)
- Doxorubicin results in increased positive regulation of heart rate, in Heart (PMID 30588110)
- Doxorubicin results in increased positive regulation of histone H3-K9 acetylation, in Myocytes, Cardiac (PMID 34713381)
- SIRT6 protein inhibits the reaction [Doxorubicin results in increased positive regulation of histone H3-K9 acetylation], in Myocytes, Cardiac (PMID 34713381)
- ACE2 protein inhibits the reaction [Doxorubicin results in increased positive regulation of inflammatory response], in Heart (PMID 28445944)
- Doxorubicin results in increased positive regulation of inflammatory response, in Liver (PMID 27181935)
- Doxorubicin results in increased positive regulation of inflammatory response, in Heart (PMID 28445944)
- Fungal Polysaccharides inhibits the reaction [Doxorubicin results in increased positive regulation of inflammatory response], in Liver (PMID 27181935)
- Doxorubicin results in increased positive regulation of iron ion import across plasma membrane, in Myocytes, Cardiac, Cells, Cultured (PMID 34648132)
- KCNQ1OT1 mRNA promotes the reaction [Doxorubicin results in increased positive regulation of iron ion import across plasma membrane], in Myocytes, Cardiac, Cells, Cultured (PMID 34648132)
- METTL14 protein promotes the reaction [Doxorubicin results in increased positive regulation of iron ion import across plasma membrane], in Myocytes, Cardiac, Cells, Cultured (PMID 34648132)
- MIR7-1 mRNA inhibits the reaction [Doxorubicin results in increased positive regulation of iron ion import across plasma membrane], in Myocytes, Cardiac, Cells, Cultured (PMID 34648132)
- TFRC protein inhibits the reaction [MIR7-1 mRNA inhibits the reaction [Doxorubicin results in increased positive regulation of iron ion import across plasma membrane]], in Myocytes, Cardiac, Cells, Cultured (PMID 34648132)
- celastrol inhibits the reaction [Doxorubicin results in increased positive regulation of JNK cascade], in Heart (PMID 30588110)
- Doxorubicin results in increased positive regulation of JNK cascade, in Heart (PMID 30588110)
- Doxorubicin affects positive regulation of lipid catabolic process, in Heart Ventricles (PMID 24939721)
- Doxorubicin results in increased positive regulation of lipid catabolic process, in Myocytes, Cardiac (PMID 37499777)
- Doxorubicin results in increased positive regulation of lipid catabolic process, in Embryo, Mammalian, Heart, Myocytes, Cardiac, Cell Line (PMID 39914624)
- GRK2 promotes the reaction [Doxorubicin results in increased positive regulation of lipid catabolic process], in Embryo, Mammalian, Heart, Myocytes, Cardiac, Cell Line (PMID 39914624)
- Resveratrol inhibits the reaction [Doxorubicin affects positive regulation of lipid catabolic process], in Heart Ventricles (PMID 24939721)
- Doxorubicin results in increased positive regulation of macrophage proliferation, in Kidney Cortex (PMID 19558898)
- Glycyrrhizic Acid inhibits the reaction [Doxorubicin results in increased positive regulation of macrophage proliferation], in Kidney Cortex (PMID 19558898)
- Doxorubicin results in increased positive regulation of mitochondrial fission, in Myoblasts, Cardiac, Cell Line (PMID 29966675)
- Melatonin inhibits the reaction [Doxorubicin results in increased positive regulation of mitochondrial fission], in Myoblasts, Cardiac, Cell Line (PMID 29966675)
- Doxorubicin results in decreased positive regulation of mitochondrial membrane potential, in Myoblasts, Cardiac, Cell Line (PMID 24902966, 25997894)
- Doxorubicin results in decreased positive regulation of mitochondrial membrane potential, in Mitochondria, Liver (PMID 28642010)
- Quercetin inhibits the reaction [Doxorubicin results in decreased positive regulation of mitochondrial membrane potential], in Myoblasts, Cardiac, Cell Line (PMID 24902966)
- Doxorubicin results in increased positive regulation of necroptotic process, in Hippocampus (PMID 35843304)
- galangin inhibits the reaction [Doxorubicin results in increased positive regulation of necroptotic process], in Hippocampus (PMID 35843304)
- Doxorubicin affects positive regulation of necrotic cell death, in Heart Ventricles (PMID 24939721)
- Doxorubicin results in increased positive regulation of necrotic cell death, in Embryo, Mammalian, Myocytes, Cardiac, Cells, Cultured (PMID 24072175)
- Doxorubicin results in increased positive regulation of necrotic cell death, in Hepatocytes (PMID 26335259)
- Doxorubicin results in increased positive regulation of necrotic cell death, in Prosencephalon (PMID 28815802)
- Resveratrol inhibits the reaction [Doxorubicin affects positive regulation of necrotic cell death], in Heart Ventricles (PMID 24939721)
- rhodioloside inhibits the reaction [Doxorubicin results in increased positive regulation of necrotic cell death], in Embryo, Mammalian, Myocytes, Cardiac, Cells, Cultured (PMID 24072175)
- Silymarin inhibits the reaction [Doxorubicin results in increased positive regulation of necrotic cell death], in Hepatocytes (PMID 26335259)
- [Taurine binds to Zinc] inhibits the reaction [Doxorubicin results in increased positive regulation of necrotic cell death], in Hepatocytes (PMID 26335259)
- Doxorubicin results in increased positive regulation of neuron death, in CA1 Region, Hippocampal (PMID 35843304)
- galangin inhibits the reaction [Doxorubicin results in increased positive regulation of neuron death], in CA1 Region, Hippocampal (PMID 35843304)
- celastrol inhibits the reaction [Doxorubicin results in increased positive regulation of nitric oxide biosynthetic process], in Heart (PMID 30588110)
- celastrol inhibits the reaction [[Doxorubicin results in increased positive regulation of nitric oxide biosynthetic process] which results in increased abundance of Nitrogen Oxides], in Heart (PMID 30588110)
- Doxorubicin results in increased positive regulation of nitric oxide biosynthetic process, in Kidney (PMID 25411067, 29474904)
- Doxorubicin results in increased positive regulation of nitric oxide biosynthetic process, in Heart (PMID 30588110)
- Doxorubicin results in increased positive regulation of nitric oxide biosynthetic process, in Hippocampus (PMID 35843304)
- [Doxorubicin results in increased positive regulation of nitric oxide biosynthetic process] which results in increased abundance of Nitrogen Oxides, in Heart (PMID 30588110)
- galangin inhibits the reaction [Doxorubicin results in increased positive regulation of nitric oxide biosynthetic process], in Hippocampus (PMID 35843304)
- Quercetin inhibits the reaction [Doxorubicin results in increased positive regulation of nitric oxide biosynthetic process], in Kidney (PMID 25411067, 29474904)
- celastrol inhibits the reaction [Doxorubicin results in increased positive regulation of p38MAPK cascade], in Heart (PMID 30588110)
- Doxorubicin results in increased positive regulation of p38MAPK cascade, in Heart (PMID 30588110)
- Doxorubicin results in increased positive regulation of p38MAPK cascade, in Kidney (PMID 31376360)
- Doxorubicin results in increased positive regulation of p38MAPK cascade, in Hippocampus (PMID 35843304)
- galangin inhibits the reaction [Doxorubicin results in increased positive regulation of p38MAPK cascade], in Hippocampus (PMID 35843304)
- Nicorandil inhibits the reaction [Doxorubicin results in increased positive regulation of p38MAPK cascade], in Kidney (PMID 31376360)
- Doxorubicin results in increased positive regulation of protein import into nucleus, in Myoblasts, Cardiac, Cell Line (PMID 30009776)
- [Doxorubicin results in increased positive regulation of protein import into nucleus] which affects the localization of TP53 protein, in Myoblasts, Cardiac, Cell Line (PMID 30009776)
- BMI1 protein promotes the reaction [Quercetin inhibits the reaction [Doxorubicin results in increased positive regulation of reactive oxygen species biosynthetic process]], in Myoblasts, Cardiac, Cell Line (PMID 24902966)
- Carvedilol inhibits the reaction [Doxorubicin results in increased positive regulation of reactive oxygen species biosynthetic process], in Serum (PMID 31066085)
- corosolic acid inhibits the reaction [Doxorubicin results in increased positive regulation of reactive oxygen species biosynthetic process], in Myocytes, Cardiac, Cell Line (PMID 34296331)
- dapagliflozin inhibits the reaction [Doxorubicin results in increased positive regulation of reactive oxygen species biosynthetic process], in Myocytes, Cardiac, Cell Line (PMID 35438302)
- diallyl trisulfide inhibits the reaction [Doxorubicin results in increased positive regulation of reactive oxygen species biosynthetic process], in Myoblasts, Cardiac, Cell Line (PMID 29087013)
- Doxorubicin results in increased positive regulation of reactive oxygen species biosynthetic process, in Embryo, Mammalian, Myocytes, Cardiac, Cells, Cultured (PMID 24072175)
- Doxorubicin results in increased positive regulation of reactive oxygen species biosynthetic process, in Myoblasts, Cardiac, Cell Line (PMID 24902966, 29087013, 37597758)
- Doxorubicin results in increased positive regulation of reactive oxygen species biosynthetic process, in Myocytes, Cardiac (PMID 34713381, 37499777)
- Doxorubicin results in increased positive regulation of reactive oxygen species biosynthetic process, in Myocytes, Cardiac, Cell Line (PMID 34296331, 35438302)
- Doxorubicin results in increased positive regulation of reactive oxygen species biosynthetic process, in Heart, Myoblasts, Cell Line (PMID 36309171)
- Doxorubicin results in increased positive regulation of reactive oxygen species biosynthetic process, in Serum (PMID 31066085)
- Doxorubicin results in increased positive regulation of reactive oxygen species biosynthetic process, in Embryo, Mammalian, Heart, Myocytes, Cardiac, Cell Line (PMID 39914624)
- [Doxorubicin results in increased positive regulation of reactive oxygen species biosynthetic process] which results in increased abundance of Reactive Oxygen Species, in Heart, Cell Line (PMID 38984448)
- FNDC5 protein modified form inhibits the reaction [Doxorubicin results in increased positive regulation of reactive oxygen species biosynthetic process], in Myocytes, Cardiac (PMID 37499777)
- GRK2 promotes the reaction [Doxorubicin results in increased positive regulation of reactive oxygen species biosynthetic process], in Embryo, Mammalian, Heart, Myocytes, Cardiac, Cell Line (PMID 39914624)
- Phosphocreatine inhibits the reaction [Doxorubicin results in increased positive regulation of reactive oxygen species biosynthetic process], in Myoblasts, Cardiac, Cell Line (PMID 37597758)
- protosappanin A inhibits the reaction [[Doxorubicin results in increased positive regulation of reactive oxygen species biosynthetic process] which results in increased abundance of Reactive Oxygen Species], in Heart, Cell Line (PMID 38984448)
- Quercetin inhibits the reaction [Doxorubicin results in increased positive regulation of reactive oxygen species biosynthetic process], in Myoblasts, Cardiac, Cell Line (PMID 24902966)
- RAB10 protein inhibits the reaction [Doxorubicin results in increased positive regulation of reactive oxygen species biosynthetic process], in Heart, Myoblasts, Cell Line (PMID 36309171)
- rhodioloside inhibits the reaction [Doxorubicin results in increased positive regulation of reactive oxygen species biosynthetic process], in Embryo, Mammalian, Myocytes, Cardiac, Cells, Cultured (PMID 24072175)
- SIRT6 protein inhibits the reaction [Doxorubicin results in increased positive regulation of reactive oxygen species biosynthetic process], in Myocytes, Cardiac (PMID 34713381)
- STAT3 protein promotes the reaction [dapagliflozin inhibits the reaction [Doxorubicin results in increased positive regulation of reactive oxygen species biosynthetic process]], in Myocytes, Cardiac, Cell Line (PMID 35438302)
- [chitosan-tripolyphosphate co-treated with Magnetite Nanoparticles] inhibits the reaction [Doxorubicin results in increased positive regulation of release of cytochrome c from mitochondria], in Mitochondria, Liver (PMID 28642010)
- Doxorubicin results in increased positive regulation of release of cytochrome c from mitochondria, in Myoblasts, Cardiac, Cell Line (PMID 25169008)
- Doxorubicin results in increased positive regulation of release of cytochrome c from mitochondria, in Mitochondria, Liver (PMID 28642010)
- Doxorubicin results in increased positive regulation of response to DNA damage stimulus, in Liver (PMID 27181935)
- Fungal Polysaccharides inhibits the reaction [Doxorubicin results in increased positive regulation of response to DNA damage stimulus], in Liver (PMID 27181935)
- Doxorubicin results in increased positive regulation of response to oxidative stress, in Liver (PMID 26825964)
- Doxorubicin results in increased positive regulation of response to oxidative stress, in Kidney (PMID 26825964)
- sesamin inhibits the reaction [Doxorubicin results in increased positive regulation of response to oxidative stress], in Liver (PMID 26825964)
- sesamin inhibits the reaction [Doxorubicin results in increased positive regulation of response to oxidative stress], in Kidney (PMID 26825964)
- Doxorubicin results in increased positive regulation of superoxide anion generation, in Embryo, Mammalian, Heart, Myocardium, Myoblasts, Cardiac (PMID 37739323)
- Everolimus inhibits the reaction [Doxorubicin results in increased positive regulation of superoxide anion generation], in Embryo, Mammalian, Heart, Myocardium, Myoblasts, Cardiac (PMID 37739323)
- Doxorubicin results in decreased positive regulation of superoxide dismutase activity, in Myoblasts, Cardiac, Cell Line (PMID 25169008)
- Doxorubicin results in decreased positive regulation of superoxide dismutase activity, in Liver (PMID 26335259)
- Silymarin inhibits the reaction [Doxorubicin results in decreased positive regulation of superoxide dismutase activity], in Liver (PMID 26335259)
- [Taurine binds to Zinc] inhibits the reaction [Doxorubicin results in decreased positive regulation of superoxide dismutase activity], in Liver (PMID 26335259)
- [Taurine co-treated with Zinc Acetate] inhibits the reaction [Doxorubicin results in decreased positive regulation of superoxide dismutase activity], in Liver (PMID 26335259)
- Taurine inhibits the reaction [Doxorubicin results in decreased positive regulation of superoxide dismutase activity], in Liver (PMID 26335259)
- Doxorubicin affects positive regulation of tumor necrosis factor production, in Heart Ventricles (PMID 24939721)
- Resveratrol inhibits the reaction [Doxorubicin affects positive regulation of tumor necrosis factor production], in Heart Ventricles (PMID 24939721)
- Doxorubicin affects progesterone metabolic process, in Serum (PMID 32810592)
- [Doxorubicin affects progesterone metabolic process] which results in decreased abundance of Progesterone, in Serum (PMID 32810592)
- Quercetin inhibits the reaction [[Doxorubicin affects progesterone metabolic process] which results in decreased abundance of Progesterone], in Serum (PMID 32810592)
- Vitamin E inhibits the reaction [[Doxorubicin affects progesterone metabolic process] which results in decreased abundance of Progesterone], in Serum (PMID 32810592)
- Doxorubicin affects proline metabolic process, in Serum (PMID 34273911)
- [Doxorubicin affects proline metabolic process] which results in decreased abundance of Proline, in Serum (PMID 34273911)
- Doxorubicin affects protein acetylation, in Heart, Mitochondria (PMID 28865727)
- Doxorubicin results in increased protein-glutamine gamma-glutamyltransferase activity, in Serum (PMID 33827303)
- Luteolin inhibits the reaction [Doxorubicin results in increased protein-glutamine gamma-glutamyltransferase activity], in Serum (PMID 33827303)
- 4,6-dimorpholino-N-(4-nitrophenyl)-1,3,5-triazin-2-amine inhibits the reaction [dehydroandrographolide inhibits the reaction [[Doxorubicin affects protein import into nucleus] which results in decreased import of TFEB protein]], in Myocytes, Cardiac, Cell Line (PMID 38964637)
- 6-chloro-2,3,4,9-tetrahydro-1H-carbazole-1-carboxamide inhibits the reaction [Canagliflozin inhibits the reaction [[Doxorubicin results in increased protein lipidation involved in autophagosome assembly] which results in increased protein import into nucleus]], in Myocytes, Cardiac, Cells, Cultured (PMID 39631538)
- Canagliflozin inhibits the reaction [[Doxorubicin results in increased protein lipidation involved in autophagosome assembly] which results in increased protein import into nucleus], in Myocytes, Cardiac, Cell Line, Transformed (PMID 39631538)
- Canagliflozin inhibits the reaction [[Doxorubicin results in increased protein lipidation involved in autophagosome assembly] which results in increased protein import into nucleus], in Myocytes, Cardiac, Cells, Cultured (PMID 39631538)
- dehydroandrographolide inhibits the reaction [[Doxorubicin affects protein import into nucleus] which results in decreased import of TFEB protein], in Myocytes, Cardiac, Cell Line (PMID 38964637)
- Doxorubicin affects protein import into nucleus, in Myocytes, Cardiac, Cell Line (PMID 38964637)
- [Doxorubicin affects protein import into nucleus] which results in decreased import of TFEB protein, in Myocytes, Cardiac, Cell Line (PMID 38964637)
- [Doxorubicin results in increased protein lipidation involved in autophagosome assembly] which results in increased protein import into nucleus, in Myocytes, Cardiac, Cell Line, Transformed (PMID 39631538)
- [Doxorubicin results in increased protein lipidation involved in autophagosome assembly] which results in increased protein import into nucleus, in Myocytes, Cardiac, Cells, Cultured (PMID 39631538)
- Hydroxychloroquine inhibits the reaction [Canagliflozin inhibits the reaction [[Doxorubicin results in increased protein lipidation involved in autophagosome assembly] which results in increased protein import into nucleus]], in Myocytes, Cardiac, Cell Line, Transformed (PMID 39631538)
- Hydroxychloroquine inhibits the reaction [Canagliflozin inhibits the reaction [[Doxorubicin results in increased protein lipidation involved in autophagosome assembly] which results in increased protein import into nucleus]], in Myocytes, Cardiac, Cells, Cultured (PMID 39631538)
- Doxorubicin results in increased protein K48-linked ubiquitination, in Myocytes, Cardiac, Cell Line (PMID 39089415)
- [Doxorubicin results in increased protein K48-linked ubiquitination] which results in increased ubiquitination of NFE2L2 protein, in Myocytes, Cardiac, Cell Line (PMID 39089415)
- MALT1 protein inhibits the reaction [Micafungin inhibits the reaction [[Doxorubicin results in increased protein K48-linked ubiquitination] which results in increased ubiquitination of NFE2L2 protein]], in Myocytes, Cardiac, Cell Line (PMID 39089415)
- Micafungin inhibits the reaction [[Doxorubicin results in increased protein K48-linked ubiquitination] which results in increased ubiquitination of NFE2L2 protein], in Myocytes, Cardiac, Cell Line (PMID 39089415)
- 3-methyladenine inhibits the reaction [Doxorubicin results in increased protein lipidation], in Myocytes, Cardiac, Cell Line (PMID 37062353)
- Doxorubicin affects protein lipidation, in Myoblasts, Cardiac, Cell Line, Transformed (PMID 39725191)
- Doxorubicin results in increased protein lipidation, in Myocytes, Cardiac, Cell Line (PMID 37062353)
- Doxorubicin results in increased protein lipidation, in Myocytes, Cardiac, Cells, Cultured (PMID 36639017)
- OTUD7B protein inhibits the reaction [Doxorubicin results in increased protein lipidation], in Myocytes, Cardiac, Cells, Cultured (PMID 36639017)
- Sirolimus inhibits the reaction [OTUD7B protein inhibits the reaction [Doxorubicin results in increased protein lipidation]], in Myocytes, Cardiac, Cells, Cultured (PMID 36639017)
- 3,8-dihydroxy-6H-dibenzo(b,d)pyran-6-one inhibits the reaction [Doxorubicin affects protein lipidation involved in autophagosome assembly], in Myoblasts, Cardiac, Cell Line, Transformed (PMID 39725191)
- AMBRA1 protein affects the reaction [3,8-dihydroxy-6H-dibenzo(b,d)pyran-6-one inhibits the reaction [Doxorubicin affects protein lipidation involved in autophagosome assembly]], in Myoblasts, Cardiac, Cell Line, Transformed (PMID 39725191)
- bardoxolone methyl affects the reaction [AMBRA1 protein affects the reaction [3,8-dihydroxy-6H-dibenzo(b,d)pyran-6-one inhibits the reaction [Doxorubicin affects protein lipidation involved in autophagosome assembly]]], in Myoblasts, Cardiac, Cell Line, Transformed (PMID 39725191)
- Canagliflozin inhibits the reaction [Doxorubicin results in increased protein lipidation involved in autophagosome assembly], in Myocytes, Cardiac, Cell Line, Transformed (PMID 39631538)
- Canagliflozin inhibits the reaction [Doxorubicin results in increased protein lipidation involved in autophagosome assembly], in Myocytes, Cardiac, Cells, Cultured (PMID 39631538)
- corosolic acid inhibits the reaction [Doxorubicin results in increased protein lipidation involved in autophagosome assembly], in Myocytes, Cardiac, Cell Line (PMID 34296331)
- Doxorubicin affects protein lipidation involved in autophagosome assembly, in Myoblasts, Cardiac, Cell Line, Transformed (PMID 39725191)
- Doxorubicin results in increased protein lipidation involved in autophagosome assembly, in Myocytes, Cardiac, Cell Line (PMID 34296331)
- Doxorubicin results in increased protein lipidation involved in autophagosome assembly, in Myocytes, Cardiac, Cell Line, Transformed (PMID 39631538)
- Doxorubicin results in increased protein lipidation involved in autophagosome assembly, in Myocytes, Cardiac, Cells, Cultured (PMID 39631538)
- Hydroxychloroquine inhibits the reaction [Canagliflozin inhibits the reaction [Doxorubicin results in increased protein lipidation involved in autophagosome assembly]], in Myocytes, Cardiac, Cell Line, Transformed (PMID 39631538)
- LONP1 protein affects the reaction [AMBRA1 protein affects the reaction [3,8-dihydroxy-6H-dibenzo(b,d)pyran-6-one inhibits the reaction [Doxorubicin affects protein lipidation involved in autophagosome assembly]]], in Myoblasts, Cardiac, Cell Line, Transformed (PMID 39725191)
- PINK1 protein affects the reaction [3,8-dihydroxy-6H-dibenzo(b,d)pyran-6-one inhibits the reaction [Doxorubicin affects protein lipidation involved in autophagosome assembly]], in Myoblasts, Cardiac, Cell Line, Transformed (PMID 39725191)
- TFEB protein inhibits the reaction [corosolic acid inhibits the reaction [Doxorubicin results in increased protein lipidation involved in autophagosome assembly]], in Myocytes, Cardiac, Cell Line (PMID 34296331)
- TFEB protein promotes the reaction [bafilomycin A1 inhibits the reaction [corosolic acid inhibits the reaction [Doxorubicin results in increased protein lipidation involved in autophagosome assembly]]], in Myocytes, Cardiac, Cell Line (PMID 34296331)
- celastrol inhibits the reaction [Doxorubicin results in increased protein oxidation], in Heart (PMID 30588110)
- Curcumin inhibits the reaction [Doxorubicin results in increased protein oxidation], in Heart (PMID 29315967)
- Doxorubicin results in increased protein oxidation, in Testis (PMID 28818578)
- Doxorubicin results in increased protein oxidation, in Heart (PMID 29315967, 30588110, 33484087)
- Proanthocyanidins inhibits the reaction [Doxorubicin results in increased protein oxidation], in Heart (PMID 33484087)
- 4-(((4-carboxybutyl) (2- (5-fluoro-2-((4'-(trifluoromethyl) biphenyl-4-yl)methoxy)phenyl)ethyl) amino)methyl)benzoic acid inhibits the reaction [[Doxorubicin affects reactive nitrogen species metabolic process] which results in increased abundance of 3-nitrotyrosine], in Embryo, Mammalian, Heart, Myoblasts, Cell Line, Intracellular Space (PMID 32652078)
- Doxorubicin affects reactive nitrogen species metabolic process, in Embryo, Mammalian, Heart, Myoblasts, Cell Line, Intracellular Space (PMID 32652078)
- [Doxorubicin affects reactive nitrogen species metabolic process] which results in increased abundance of 3-nitrotyrosine, in Embryo, Mammalian, Heart, Myoblasts, Intracellular Space (PMID 32652078)
- Chitosan analog inhibits the reaction [Doxorubicin results in increased reactive oxygen species biosynthetic process], in Myocytes, Cardiac, Cell Line, Mitochondria (PMID 30928397)
- dioscin inhibits the reaction [Doxorubicin results in increased reactive oxygen species biosynthetic process], in Kidney, Epithelial Cells, Cell Line (PMID 28082111)
- Doxorubicin results in increased reactive oxygen species biosynthetic process, in Myocytes, Cardiac, Cells, Cultured (PMID 27565713)
- Doxorubicin results in increased reactive oxygen species biosynthetic process, in Kidney, Epithelial Cells, Cell Line (PMID 28082111)
- Doxorubicin results in increased reactive oxygen species biosynthetic process, in Heart, Myoblasts, Cell Line (PMID 29913208)
- Doxorubicin results in increased reactive oxygen species biosynthetic process, in Myocytes, Cardiac, Cell Line, Mitochondria (PMID 30928397)
- Doxorubicin results in increased reactive oxygen species biosynthetic process, in Embryo, Mammalian, Heart, Cell Line (PMID 30885636)
- Doxorubicin results in increased reactive oxygen species biosynthetic process, in Heart Ventricles, Myocytes, Cardiac, Cells, Cultured (PMID 30831132)
- Doxorubicin results in increased reactive oxygen species biosynthetic process, in Myocytes, Cardiac (PMID 30636491)
- Exenatide inhibits the reaction [Doxorubicin results in increased reactive oxygen species biosynthetic process], in Embryo, Mammalian, Heart, Cell Line (PMID 30885636)
- MIR23A mRNA affects the reaction [Doxorubicin results in increased reactive oxygen species biosynthetic process], in Heart Ventricles, Myocytes, Cardiac, Cells, Cultured (PMID 30831132)
- Poly(ADP-ribose) Polymerase Inhibitors inhibits the reaction [Doxorubicin results in increased reactive oxygen species biosynthetic process], in Heart, Myoblasts, Cell Line (PMID 29913208)
- Quercetin inhibits the reaction [Doxorubicin results in increased reactive oxygen species biosynthetic process], in Myocytes, Cardiac (PMID 30636491)
- YWHAG protein promotes the reaction [Quercetin inhibits the reaction [Doxorubicin results in increased reactive oxygen species biosynthetic process]], in Myocytes, Cardiac (PMID 30636491)
- 3,8-dihydroxy-6H-dibenzo(b,d)pyran-6-one inhibits the reaction [[Doxorubicin results in increased reactive oxygen species metabolic process] which results in increased abundance of Reactive Oxygen Species], in Myoblasts, Cardiac, Cell Line, Transformed (PMID 39725191)
- 3,8-dihydroxy-6H-dibenzo(b,d)pyran-6-one inhibits the reaction [[Doxorubicin results in increased reactive oxygen species metabolic process] which results in increased abundance of Reactive Oxygen Species], in Myoblasts, Cardiac, Cell Line, Transformed, Mitochondria (PMID 39725191)
- 4-(((4-carboxybutyl) (2- (5-fluoro-2-((4'-(trifluoromethyl) biphenyl-4-yl)methoxy)phenyl)ethyl) amino)methyl)benzoic acid inhibits the reaction [[Doxorubicin affects reactive oxygen species metabolic process] which results in increased abundance of Reactive Oxygen Species], in Embryo, Mammalian, Heart, Myoblasts, Cell Line, Mitochondria (PMID 32652078)
- BACH1 protein affects the reaction [[Doxorubicin results in increased reactive oxygen species metabolic process] which results in increased abundance of Reactive Oxygen Species], in Myocytes, Cardiac, Cell Line, Transformed, Intracellular Space (PMID 38573338)
- betanin inhibits the reaction [[Doxorubicin results in increased reactive oxygen species metabolic process] which results in increased abundance of Reactive Oxygen Species], in Myocytes, Cardiac, Cells, Cultured, Intracellular Space (PMID 34105389)
- Butylated Hydroxytoluene inhibits the reaction [[Doxorubicin results in increased reactive oxygen species metabolic process] which results in increased abundance of Reactive Oxygen Species], in Myocytes, Cardiac, Cells, Cultured, Intracellular Space (PMID 34105389)
- corilagin inhibits the reaction [[Doxorubicin affects reactive oxygen species metabolic process] which results in increased abundance of Reactive Oxygen Species], in Myocytes, Cardiac, Cell Line (PMID 34605098)
- Doxorubicin affects reactive oxygen species metabolic process, in Myocytes, Cardiac (PMID 20666448)
- Doxorubicin affects reactive oxygen species metabolic process, in Embryo, Mammalian, Heart, Myoblasts, Cell Line, Mitochondria (PMID 32652078)
- Doxorubicin affects reactive oxygen species metabolic process, in Heart, Myoblasts, Cell Line (PMID 32525084, 35093381)
- Doxorubicin affects reactive oxygen species metabolic process, in Embryo, Mammalian, Heart Ventricles, Cell Line (PMID 34358621)
- Doxorubicin affects reactive oxygen species metabolic process, in Myocytes, Cardiac, Cell Line (PMID 34605098)
- Doxorubicin affects reactive oxygen species metabolic process, in Myocardium, Cell Line (PMID 37030624)
- Doxorubicin affects reactive oxygen species metabolic process, in Myocytes, Cardiac, Cells, Cultured (PMID 36639017)
